Benzoate degradation

ModelSEED model template for human. Each reaction is followed by the functional roles that bring it into a model.

Parapyruvate <=> 2 Pyruvate (rxn00004; conditional)
  requires: 4-hydroxy-4-methyl-2-oxoglutarate aldolase (EC 4.1.3.17)
4-Carboxy-4-hydroxy-2-oxoadipate <=> Pyruvate + Oxaloacetate (rxn00255; conditional)
  requires: 4-hydroxy-4-methyl-2-oxoglutarate aldolase (EC 4.1.3.17)
H+ + Protocatechuate <=> CO2 + Catechol (rxn00593; conditional)
O2 + Catechol <=> H+ + 2-Hydroxymuconic semialdehyde (rxn00587; conditional)
  requires: catechol 2,3-dioxygenase (EC 1.13.11.2)
Formate + H+ + Oxopent-4-enoate <=> H2O + 2-Hydroxymuconic semialdehyde (rxn01896; conditional)
H2O + 4-Hydroxybenzoyl-CoA <=> CoA + H+ + 4-Hydroxybenzoate (rxn00965; conditional)
NADH + O2 + 2 H+ + 4-Hydroxybenzoate <=> H2O + NAD + CO2 + Quinol (rxn00961; conditional)
O2 + 2,3-Dihydroxybenzoate <=> H+ + 3-Carboxy-2-hydroxymuconate semialdehyde (rxn01096; conditional)
  requires: 2,3-dihydroxybenzoate 3,4-dioxygenase (EC 1.13.11.14)
CO2 + 2-Hydroxymuconic semialdehyde <=> H+ + 3-Carboxy-2-hydroxymuconate semialdehyde (rxn01994; conditional)
H2O + NAD + 2-Hydroxymuconic semialdehyde <=> NADH + 2 H+ + 2-Hydroxymuconate (rxn01993; conditional)
  requires: aminomuconate-semialdehyde dehydrogenase (EC 1.2.1.32)
2-Hydroxymuconate => 4-Oxalocrotonate (rxn02788; conditional)
  requires: 4-oxalocrotonate tautomerase (EC 5.3.2.-)
H+ + 4-Oxalocrotonate <=> CO2 + Oxopent-4-enoate (rxn01894; conditional)
NADP + (S)-3-Hydroxybutyryl-CoA <=> NADPH + H+ + Acetoacetyl-CoA (rxn01452; conditional)
  requires: 3-hydroxybutyryl-CoA dehydrogenase (EC 1.1.1.157)
NADH + O2 + H+ + 3-Hydroxybenzoate <=> H2O + NAD + Gentisate (rxn01884; conditional)
NAD + 3-Oxoadipate <=> NADH + H+ + Maleylacetate (rxn02141; conditional)
Succinyl-CoA + 3-Oxoadipate <=> Succinate + 3-Oxoadipyl-CoA (rxn02143; conditional)
NADP + 3-Oxoadipate <=> NADPH + H+ + Maleylacetate (rxn02142; conditional)
H2O + 3-oxoadipate-enol-lactone => 3-Oxoadipate (rxn02144; conditional)
  requires: Beta-ketoadipate enol-lactone hydrolase (EC 3.1.1.24)
H+ + Glutaconyl-1-CoA <=> CO2 + Crotonyl-CoA (rxn02169; conditional)
4-Carboxymuconolactone <=> H+ + 3-Carboxy-cis,cis-muconate (rxn02369; conditional)
  requires: 3-carboxy-cis,cis-muconate cycloisomerase (EC 5.5.1.2)
4-Carboxy-2,5-dihydro-2-oxofuran-5-acetate <=> H+ + 3-Carboxy-cis,cis-muconate (rxn02370; conditional)
4-Carboxymuconolactone => CO2 + 3-oxoadipate-enol-lactone (rxn02483; conditional)
  requires: 4-carboxymuconolactone decarboxylase (EC 4.1.1.44)
NADH + O2 + H+ + Benzene <=> NAD + cis-Benzeneglycol (rxn02526; conditional)
NAD + cis-Benzeneglycol <=> NADH + H+ + Catechol (rxn00583; conditional)
O2 + Catechol => 2 H+ + cis,cis-Muconate (rxn00588; conditional)
  requires: Catechol 1,2-dioxygenase (EC 1.13.11.1) OR catechol 1,2-dioxygenase (EC 1.13.11.1)
H+ + cis,cis-Muconate <=> (S)-5-Oxo-2,5-dihydrofuran-2-acetate (rxn15641; gapfilling)
(S)-5-Oxo-2,5-dihydrofuran-2-acetate <=> H+ + 3-oxoadipate-enol-lactone (rxn15642; gapfilling)
Maleylacetate <=> 3-Hydroxy-cis,cis-muconate (rxn02746; gapfilling)
O2 + Hydroxyquinol <=> 2 H+ + 3-Hydroxy-cis,cis-muconate (rxn02852; conditional)
  requires: hydroxyquinol 1,2-dioxygenase (EC 1.13.11.37)
4-Carboxy-4-hydroxy-2-oxoadipate <=> H2O + 4-Oxalomesaconate (rxn03089; conditional)
4-Oxalomesaconate <=> 4-Carboxy-2-hydroxyhexa-2,4-dienedioate (rxn07630; conditional)
Parapyruvate <=> H2O + 4-Methylene-2-oxoglutarate (rxn03442; conditional)
NADH + O2 + 2 H+ + Orthanilic acid <=> NAD + NH3 + 3-Sulfocatechol (rxn03496; conditional)
H2O + O2 + 3-Sulfocatechol <=> 2 H+ + Sulfite + 2-Hydroxymuconate (rxn07602; conditional)
  requires: catechol 2,3-dioxygenase (EC 1.13.11.2)
NAD + Pimeloyl-CoA <=> NADH + H+ + 6-Carboxyhex-2-enoyl-CoA (rxn03622; conditional)
H2O + 2-Oxocyclohexane-1-carbonyl-CoA <=> H+ + Pimeloyl-CoA (rxn03871; conditional)
NAD + 2-Hydroxycyclohexane-1-carboxyl-CoA <=> NADH + H+ + 2-Oxocyclohexane-1-carbonyl-CoA (rxn03864; gapfilling)
H2O + Cyclohexa-1,5-dienecarbonyl-CoA <=> 6-Hydroxycyclohex-1-enecarbonyl-CoA (rxn03876; conditional)
NAD + 6-Hydroxycyclohex-1-enecarbonyl-CoA <=> NADH + H+ + 6-Ketoxycyclohex-1-ene-1-carboxyl-CoA (rxn03863; gapfilling)
H2O + Cyclohex-1-ene-1-carboxyl-CoA <=> 2-Hydroxycyclohexane-1-carboxyl-CoA (rxn03879; conditional)
Cyclohex-1-ene-1-carboxyl-CoA => 2 H+ + Cyclohexa-1,5-dienecarbonyl-CoA (rxn16112; gapfilling)
H2O + 6-Carboxyhex-2-enoyl-CoA <=> 3-Hydroxypimelyl-CoA (rxn03880; conditional)
NAD + 3-Hydroxypimelyl-CoA <=> NADH + H+ + 3-Ketopimelyl-CoA (rxn03617; conditional)
  requires: 3-hydroxypimeloyl-CoA dehydrogenase (EC 1.1.1.259)
CoA + 3-Ketopimelyl-CoA <=> Acetyl-CoA + Glutaryl-CoA (rxn03866; conditional)
Cyclohexa-1,5-dienecarbonyl-CoA <=> Cyclohex-2,5-diene-1-carboxyl-CoA (rxn03888; gapfilling)
Cyclohexa-1,5-dienecarbonyl-CoA <=> Cyclohex-1,4-diene-1-carboxyl-CoA (rxn03889; gapfilling)
ATP + CoA + Hexahydrobenzoic acid <=> PPi + AMP + Cyclohexane-1-carboxyl-CoA (rxn03896; conditional)
NADH + O2 + H+ + Benzoate => NAD + cis-1,2-dihydroxybenzoate (rxn03897; conditional)
  requires: Benzoate 1,2-dioxygenase beta subunit (EC 1.14.12.10) OR Benzoate 1,2-dioxygenase alpha subunit (EC 1.14.12.10)
NAD + cis-1,2-dihydroxybenzoate => NADH + CO2 + Catechol (rxn00584; conditional)
  requires: 1,2-dihydroxycyclohexa-3,5-diene-1-carboxylate dehydrogenase (EC 1.3.1.25)
NADPH + O2 + H+ + Benzoate => NADP + cis-1,2-dihydroxybenzoate (rxn03898; conditional)
  requires: Benzoate 1,2-dioxygenase beta subunit (EC 1.14.12.10) OR Benzoate 1,2-dioxygenase alpha subunit (EC 1.14.12.10)
H2O + 4-Carboxy-2-hydroxymuconate semialdehyde <=> Formate + H+ + 4-Methylene-2-oxoglutarate (rxn11610; conditional)
NADPH + O2 + 2 H+ + 4-Hydroxybenzoate <=> H2O + NADP + CO2 + Quinol (rxn00963; conditional)
H2O + H+ + 4-Oxalocrotonate <=> CO2 + 4-Hydroxy-2-oxovalerate (rxn02948; conditional)
2 H2O + 6-Ketoxycyclohex-1-ene-1-carboxyl-CoA <=> H+ + 3-Hydroxypimelyl-CoA (rxn03873; conditional)
4-Oxalomesaconate <=> 4-Carboxy-2-hydroxy-cis,cis-muconate (rxn16552; gapfilling)